Organism: Staphylococcus aureus (strain Newman)

Sub-pathway: L-histidine from 5-phospho-alpha-D-ribose 1-diphosphate
Step 1 of 9: ATP phosphoribosyltransferase, gene hisG (NWMN_2577), UniProt A6QKG7, EC 2.4.2.17
  1-(5-phospho-beta-D-ribosyl)-ATP + diphosphate = 5-phospho-alpha-D-ribose 1-diphosphate + ATP [RHEA:18473]
  Location: Cytoplasm
  Function: Catalyzes the condensation of ATP and 5-phosphoribose 1-diphosphate to form N'-(5'-phosphoribosyl)-ATP (PR-ATP). Has a crucial role in the pathway because the rate of histidine biosynthesis seems to be controlled primarily by regulation of HisG enzymatic activity.
  Evidence for the pathway: by sequence model
Step 1 of 9: ATP phosphoribosyltransferase regulatory subunit, gene hisZ (NWMN_2578), UniProt A6QKG8
  Location: Cytoplasm
  Function: Required for the first step of histidine biosynthesis. May allow the feedback regulation of ATP phosphoribosyltransferase activity by histidine.
  Evidence for the pathway: by sequence model
Step 4 of 9: 1-(5-phosphoribosyl)-5-[(5-phosphoribosylamino)methylideneamino] imidazole-4-carboxamide isomerase, gene hisA (NWMN_2572), UniProt A6QKG2, EC 5.3.1.16
  1-(5-phospho-beta-D-ribosyl)-5-[(5-phospho-beta-D-ribosylamino)methylideneamino]imidazole-4-carboxamide = 5-[(5-phospho-1-deoxy-D-ribulos-1-ylimino)methylamino]-1-(5-phospho-beta-D-ribosyl)imidazole-4-carboxamide [RHEA:15469]
  Location: Cytoplasm
  Evidence for the pathway: by sequence model
Step 5 of 9: Imidazole glycerol phosphate synthase subunit HisF, gene hisF (NWMN_2571), UniProt A6QKG1, EC 4.3.2.10
  5-[(5-phospho-1-deoxy-D-ribulos-1-ylimino)methylamino]-1-(5-phospho-beta-D-ribosyl)imidazole-4-carboxamide + L-glutamine = D-erythro-1-(imidazol-4-yl)glycerol 3-phosphate + 5-amino-1-(5-phospho-beta-D-ribosyl)imidazole-4-carboxamide + L-glutamate + H(+) [RHEA:24793]
  Location: Cytoplasm
  Function: IGPS catalyzes the conversion of PRFAR and glutamine to IGP, AICAR and glutamate. The HisF subunit catalyzes the cyclization activity that produces IGP and AICAR from PRFAR using the ammonia provided by the HisH subunit.
  Evidence for the pathway: by sequence model
Step 6 of 9: Imidazoleglycerol-phosphate dehydratase, gene hisB (NWMN_2574), UniProt A6QKG4, EC 4.2.1.19
  D-erythro-1-(imidazol-4-yl)glycerol 3-phosphate = 3-(imidazol-4-yl)-2-oxopropyl phosphate + H2O [RHEA:11040]
  Location: Cytoplasm
  Evidence for the pathway: by sequence model
Step 7 of 9: Histidinol-phosphate aminotransferase, gene hisC (NWMN_0692), UniProt A6QF32, EC 2.6.1.9
  L-histidinol phosphate + 2-oxoglutarate = 3-(imidazol-4-yl)-2-oxopropyl phosphate + L-glutamate [RHEA:23744]
  Cofactors: pyridoxal 5'-phosphate
  Evidence for the pathway: by sequence model

Pathway: L-histidine biosynthesis (amino-acid biosynthesis) in Staphylococcus aureus (strain Newman).
